Target: LPAR5
Organism: Homo sapiens
Identifier: Q9H1C0
Protein name: Lysophosphatidic acid receptor 5

Regulation collected from pathway and interaction resources:
5497152 acts on LPAR5 [Guide2Pharma; PMID 18499677, 20056548, 23396314]
11132720 acts on LPAR5 [Guide2Pharma; PMID 18499677, 19366702]
5283389 acts on LPAR5 [Guide2Pharma; PMID 18499677, 19366702]
6440220 acts on LPAR5 [Guide2Pharma; PMID 19366702]

Intercellular roles and location: cell surface, extracellular, plasma membrane, plasma membrane transmembrane, receptor, transmembrane